p62_complex
Type: complex
Organism: Homo sapiens
Identifier: SIGNOR-C259
Members: NUP62, NUP54, NUP58

Curated causal relations that act on it:
1. NUP54 (Nucleoporin p54) is a component of p62_complex (complex).
  Evidence (PMID 2050741; Rattus norvegicus, BRL-3A cell): Thus, the p62-p58-p54 complex defines a group of proteins with strong protein-protein interactions that form a unit of pore structure essential for pore function.
2. NUP58 (Nucleoporin p58/p45) is a component of p62_complex (complex).
  Evidence (PMID 2050741; Rattus norvegicus, BRL-3A cell): Thus, the p62-p58-p54 complex defines a group of proteins with strong protein-protein interactions that form a unit of pore structure essential for pore function.
3. NUP62 (Nuclear pore glycoprotein p62) is a component of p62_complex (complex).
  Evidence (PMID 2050741; Rattus norvegicus, BRL-3A cell): Thus, the p62-p58-p54 complex defines a group of proteins with strong protein-protein interactions that form a unit of pore structure essential for pore function.